SynGO synapse annotation of C1ql1
Organism: Mus musculus
Type: Gene Ontology causal activity model
Rationale: C1qrl1 promotes climbing fiber synapse refinement during development (Fig. 2) and its interaction with Bai3 is essential for the maintenance of CF synapse in adults (Fig. 5) 28/05/2018 Pim From ticket #3054: I think that the authors conclude that C1QRF_MOUSE, C1q-related factor, C1qrl1, C1q/TNF-related protein 14 is involved in both maturation of active synapses and the elimination of inactive ones: "These results indicate that C1ql1 has dual functions: strengthening existing CF synapses and inducing the elimination of inactive synapses (see Discussion)". So would it be an idea to create two annotations to terms: - 'regulation of synapse maturation (GO:0090128)' - 'maintenance of synapse structure (term to be created)' (Fig.5) We have changed this ticket to "regulation of synapse maturation" and we agree to generate an additional with the new term you suggested. 29/05/2018 Pim - Since the interaction of C1QRF with Bia3 can induce the elimination of synapses I decided to not annotate to 'maintenance of synapse structure (GO:0099558)' but to "regulation of synapse disassembly".. Experimental description: Here, we show that C1ql1, a member of the C1q family of proteins, is provided by climbing fibers (CFs) and serves as a crucial anterograde signal to determine and maintain the single-winner CF in the mouse cerebellum throughout development and adulthood. Abstract, p. 316
Gene products: C1ql1

Annotated activities:
1. activity of C1ql1 [RNAi, confocal microscopy, immunodetection assay, knockout, patch-clamp recording: PMID 25611509]
   part of: regulation of synapse pruning (occurs in cerebellar climbing fiber to Purkinje cell synapse) [PMID 25611509]